Organism: Homo sapiens

Regulation collected from pathway and interaction resources:
Signalling regulators without a cited paper, each inhibits [this gene product]: PAX2 [Wang]
AR (Androgen receptor) regulates transcription of [this gene product] [HTRIdb; PMID 20610535]
HDAC1 (Histone deacetylase 1) represses transcription of [this gene product] [TRRUST; PMID 23185513]
NR3C1 (Glucocorticoid receptor) induces transcription of [this gene product] [ExTRI, NTNU.Curated; PMID 20880987]
PAX2 (Paired box protein Pax-2) represses transcription of [this gene product] [ExTRI, NTNU.Curated; PMID 19118900]
hsa-miR-186 targets the mRNA of [this gene product] [miRTarBase; PMID 36678471]
hsa-miR-340-5p targets the mRNA of [this gene product] [miRTarBase; PMID 36678471]

Intercellular roles and location: extracellular, intracellular, ligand, secreted

Target: DEFB1
Identifier: P60022
Protein name: Beta-defensin 1